Organism: Homo sapiens
Source: HGNC, mainclass

Members (17):
1. AS3MT, ASMT, ASMTL, CARNMT1, COMT, COMTD1, COQ3, COQ5, GAMT, GNMT, HNMT, INMT, NNMT, PNMT, TMT1A, TMT1B, TPMT

Category: 7BS small molecule methyltransferases